References for The Chloride Carrier Triazine-based Tripodal Receptor (CCTTR) Family (TC 1.D.72)
============================================================

Roy, A., D. Saha, P.S. Mandal, A. Mukherjee, and P. Talukdar. (2016). pH-Gated Chloride Transport by Triazine-based Tripodal Semicage. Chemistry. [Epub: Ahead of Print]